Curated model of A. baumannii ATCC 19606 (BioModels MODEL2406250008): Pentose and glucuronate interconversions;rn00053 Ascorbate and aldarate metabolism
Organism: Acinetobacter baumannii ATCC 19606 = CIP 70.34 = JCM 6841
1 reaction and 4 genes.

1. 2,5-Dioxopentanoate:NADP+ 5-oxidoreductase, EC 1.2.1.26
   2,5-Dioxopentanoate + NADP+ + H2O -> 2-Oxoglutarate + NADPH + H+  (cytoplasm)
   Genes: PROKKA_02833 or PROKKA_03662 or PROKKA_02794 or PROKKA_03329

Genes: PROKKA_02833, PROKKA_03662, PROKKA_02794, PROKKA_03329